1-O-hexadecyl-2-acetyl-sn-glycerol (cpd40651) in ModelSEED biochemistry

formula C21H42O4, charge 0; SMILES CCCCCCCCCCCCCCCCOC[C@H](CO)OC(C)=O; InChIKey QTEHGUUSIIWOOW-NRFANRHFSA-N

Synonyms: (2S)-1-(hexadecyloxy)-3-hydroxypropan-2-yl acetate; DG(O-16:0/2:0/0:0)

ChEBI 75936

Consumed in:
- H2O + 1-O-hexadecyl-2-acetyl-sn-glycerol => Acetate + H+ + 1-O-hexadecyl-sn-glycerol (rxn50833)
- 1,2-(9Z-octadecenoyl)-sn-glycero-3-phosphocholine + 1-O-hexadecyl-2-acetyl-sn-glycerol <=> 1-O-hexadecyl-2-acetyl-3-(9Z)-octadecenoyl-sn-glycerol + (9Z-octadecenoyl)-sn-glycero-3-phosphocholine (rxn50859)
- Linoleoyl-CoA + 1-O-hexadecyl-2-acetyl-sn-glycerol <=> CoA + 1-O-hexadecyl-2-acetyl-3-(9Z,12Z)-octadecadienoyl-sn-glycerol (rxn51296)
- Oleoyl-CoA + 1-O-hexadecyl-2-acetyl-sn-glycerol <=> CoA + 1-O-hexadecyl-2-acetyl-3-(9Z)-octadecenoyl-sn-glycerol (rxn51297)
- strcoa + 1-O-hexadecyl-2-acetyl-sn-glycerol <=> CoA + 1-O-hexadecyl-2-acetyl-3-octadecanoyl-sn-glycerol (rxn51298)
- Myristoyl-CoA + 1-O-hexadecyl-2-acetyl-sn-glycerol <=> CoA + 1-O-hexadecyl-2-acetyl-3-tetradecanoyl-sn-glycerol (rxn51299)
- Decanoyl-CoA + 1-O-hexadecyl-2-acetyl-sn-glycerol <=> CoA + 1-O-hexadecyl-2-acetyl-3-decanoyl-sn-glycerol (rxn51300)
- Palmitoyl-CoA + 1-O-hexadecyl-2-acetyl-sn-glycerol <=> CoA + 1-O-hexadecyl-2-acetyl-3-hexadecanoyl-sn-glycerol (rxn51301)
- Lauroyl-CoA + 1-O-hexadecyl-2-acetyl-sn-glycerol <=> CoA + 1-O-hexadecyl-2-acetyl-3-dodecanoyl-sn-glycerol (rxn51302)
- Octanoyl-CoA + 1-O-hexadecyl-2-acetyl-sn-glycerol <=> CoA + 1-O-hexadecyl-2-acetyl-3-octanoyl-sn-glycerol (rxn51303)
- ATP + 1-O-hexadecyl-2-acetyl-sn-glycerol <=> ADP + H+ + 1-O-hexadecyl-2-acetyl-sn-glycero-3-phosphate (rxn51420)
- CDPcholine + 1-O-hexadecyl-2-acetyl-sn-glycerol <=> CMP + H+ + 1-O-hexadecyl-2-acetyl-sn-glycero-3-phosphocholine (rxn53689)